Pentose phosphate pathway in Burkholderia mallei (strain NCTC 10229)

Class: Carbohydrate degradation

Sub-pathway: D-ribose 5-phosphate from D-ribulose 5-phosphate (non-oxidative stage)
Step 1 of 1: Ribose-5-phosphate isomerase A, gene rpiA (BMA10229_A0149), UniProt A2S2I6, EC 5.3.1.6
  aldehydo-D-ribose 5-phosphate = D-ribulose 5-phosphate [RHEA:14657]
  Evidence for the pathway: by sequence model
